NRG2: pathway-derived functional interactions
Reactome functional interaction network. Organism: Homo sapiens.

NRG2 acts on [activation] MAPK3, PRKCA, PRKCB.
NRG2 acts on [catalysis, inhibition, same complex, shared input] ERBB2.
NRG2 acts on [catalysis, same complex, shared input] RPS27A, UBA52, UBB, UBC.
NRG2 acts on [catalysis] HRAS, KRAS, NRAS.
NRG2 is acted on by [activation] ADAM17, IL1RAP, IL1RL1, IL33, IRAK1, IRAK4, MYD88, TRAF6.
NRG2 is acted on by [catalysis] SRC.
NRG2 is functionally linked, without direction, to [catalysis, inhibition] PTPN12.
NRG2 is functionally linked, without direction, to [same complex, shared input] BTC, CSK, DIAPH1, ERBB3, ERBB4, EREG, GABRA1, GABRB1, GABRB2, GABRB3, GABRG2, GABRG3, GABRQ, GRB2, GRB7, HBEGF, MATK, MEMO1, NRG1, NRG4, PIK3CA, PIK3R1, PTK6, RHOA, RNF41, SHC1, SOS1.
NRG2 is functionally linked, without direction, to [same complex] HER2, JAK2.
NRG2 is inhibited by (-) [inhibition, shared input] CDC37, ERBIN, HSP90AA1.